EC 4.2.1.1: carbonic anhydrase (BRENDA) (part 26 of 30)
Reaction: H2CO3 = CO2 + H2O

Del Prete, S.; Vullo, D.; De Luca, V.; Carginale, V.; Osman, S.M.; AlOthman, Z.; Supuran, C.T.; Capasso, C. Cloning, expression, purification and sulfonamide inhibition profile of the complete domain of the eta-carbonic anhydrase from Plasmodium falciparum (2016), Bioorg. Med. Chem. Lett., 26, 4184-4190 .
Organisms: Plasmodium falciparum
Variants: cloning of the full domain of carbonic anhydrase from Plasmodium falciparum, which incorporates 358 amino acid residues, from 181 to 538, in the sequence of this 600 amino acid long protein, called PfCAdom. PfCAdom is 13.3times more effective as a catalyst compared to the truncated form PfCA1. One of the highly conserved zinc coordinating histidines (His119 in hCA II) is not present in the truncated enzyme form PfCA1 since a Gln residue is found in the same, a tyrosine residue instead of a histidine is present in position 64
pH optimum: 7.5 (assay at)
Temperature optimum: 22 °C (assay at room temperature)
Cloning: cloning of the full domain of carbonic anhydrase from Plasmodium falciparum, which incorporates 358 amino acid residues, from 181 to 538, in the sequence of this 600 amino acid long protein, called PfCAdom
Names used: eta-CA; PF3D7_1140000; PfCAdom

Jun, S.Y.; Kim, S.H.; Kanth, B.K.; Lee, J.; Pack, S.P. Expression and characterization of a codon-optimized alkaline-stable carbonic anhydrase from Aliivibrio salmonicida for CO2 sequestration applications (2017), Bioprocess Biosyst. Eng., 40, 413-421 .
Organisms: Aliivibrio salmonicida
Protein: cah (B6EIU7) (i.e. Vibrio salmonicida strain LFI1238)
Natural substrates and products: H2CO3 <=> CO2 + H2O
Substrates and products: recombinant engineered enzyme ASCA exhibits esterase activity with 4-nitrophenyl acetate and can promote CO2 absorption in an alkaline solvent required for efficient carbon capture. Recombinant mASCA is capable of catalyzing the conversion of CO2 to CaCO3 (calcite form) in the presence of Ca2+. The CO2 hydration activity is determined by monitoring the time required for the pH of the assay solution to change from 8.3 to 7.0 and using the formula [[(t0 - tc)/tc]/protein(mg)] [Wilbur-Anderson units (WAU) per mg of protein]
Metals and ions: Zn2+ (required)
Inhibitors (-): acetazolamide (about 70% inhibition at 1 mM); azide (about 30% inhibition at 1 mM); Iodide (about 30% inhibition at 1 mM); nitrate (about 70% inhibition at 1 mM); sulfanilamide (about 70% inhibition at 1 mM)
Variants: design of a mature form ofASCA(mASCA) using a codon optimization of ASCA gene and removal of the ASCA signal peptide. mASCA is highly expressed and highly stable. The recombinant engineered enzyme ASCA can promote CO2 absorption in an alkaline solvent required for efficient carbon capture
Subunits: x * 26000, about, recombinant optimized enzyme without signal peptide, SDS-PAGE, x * 25715, sequence calculation
pH optimum: 8
pH range: 6-11 (activity range, esterase activity of recombinant enzyme)
Temperature optimum: 22 °C (CO2 hydration assay at room temperature); 25 °C (esterase activity assay at, p-NPA hydrolysis)
Temperature range: 10-60 °C (activity range, esterase activity of recombinant enzyme)
pH stability: 4 (purified recombinant enzyme mASCA, about 30% activity remaining after 15 min); 5 (purified recombinant enzyme mASCA, about 70% activity remaining after 15 min); 6-11 (purified recombinant enzyme mASCA, over 90% activity remaining after 15 min within this range); 10 (purified recombinant enzyme mASCA, over 90% activity remaining after 48 h, 70% after 72 h)
Thermal stability: 65 °C (purified recombinant enzyme mASCA, retains over 90% activity after 15 min)
Cloning: recombinant overexpression of His-tagged enzyme in Escherichia coli strain BL21(DE3)
Purification: recombinant His-tagged enzyme from Escherichia coli strain BL21(DE3) by nickel affinity chromatography and dialysis
Application: environmental protection (recombinant engineered mASCA enzyme exhibits high production yield and sufficient stabilities against relatively high temperature and alkaline pH, which are required conditions for the development of more efficient enzymatic CCS systems. Carbon capture and storage (CCS) is a technology that can capture up to 90% of the carbon dioxide (CO2) emissions produced from the use of fossil fuels in electricity generation and industrial processes, preventing the carbon dioxide from entering the atmosphere. mASCA has the potential to play an important role in CCS systems, particularly in an enzyme-based CO2 capture system that requires large amounts of CA enzyme)
Names used: alpha-type CA; ASCA

Langella, E.; Buonanno, M.; Vullo, D.; Dathan, N.; Leone, M.; Supuran, C.T.; De Simone, G.; Monti, S.M. Biochemical, biophysical and molecular dynamics studies on the proteoglycan-like domain of carbonic anhydrase IX (2018), Cell. Mol. Life Sci., 75, 3283-3296 .
Organisms: Homo sapiens
Protein: CA9 (Q16790)
Natural substrates and products: H2CO3 <=> CO2 + H2O
Metals and ions: Zn2+ (required)
Activators (+): addition of the PG domain of iszyme CA IX to the catalytic CA-domain increases the catalytic activity by about 63%
KM: stopped-flow spectrophotometric measurements
Function: isozyme modelling and molecular dynamics studies, overview; physiological function (human carbonic anhydrase IX (hCA IX) is a tumour-associated enzyme. The observed conformational flexibility of the enzyme's extrcellular PG domain may have several important roles in tumour progression, facilitating interactions of hCA IX with partner proteins assisting tumour spreading and progression)
Localisation: membrane (CA IX is a transmembrane protein, where the extracellular region consists of the catalytic CA domain and the proteoglycan-like (PG) domain)
Source tissue: human carbonic anhydrase IX (hCA IX) is a tumour-associated enzyme overexpressed in several malignant human tumours
Subunits: x * 20000, about, isolated recombinant detagged PG domain (PG(38-136)), SDS-PAGE; the extracellular region of the isozyme consists of the catalytic CA domain and the proteoglycan-like (PG) domain, PG domain structure determination and analysis, overview. The isolated PG domain belongs to the family of intrinsically disordered proteins, being globally unfolded with only some local residual polyproline II secondary structure, it shows conformational flexibility. Primary sequence analysis of the PG(38-136) protein, peptide analysis by gel filtration, NMR spectroscopy, and dynamic light scattering, modelling and molecular dynamics studies, overview
Molecular weight: 50000 Da (isolated recombinant detagged PG domain (PG(38-136)), gel filtration, the high retention volume observed is a consequence of a non-globular structure, PG(38-136) has an hydrodynamic dimension typical of IDPs)
pH optimum: 7.5 (assay at)
Temperature optimum: 25 °C (assay at)
Cloning: recombinant expression of His-tagged PG domain of isozyme CA9 IX in Escherichia coli strain BL21(DE3)
Purification: recombinant His-tagged PG domain of isozyme CA9 IX from Escherichia coli strain BL21(DE3) by nickel affinity chromatography, tag cleavage by protease enzyme SenP2, and another step of nickel affinity chromatography to remove the tag
Names used: carbonic anhydrase IX; hCA IX

Bhatt, A.; Mahon, B.P.; Cruzeiro, V.W.; Cornelio, B.; Laronze-Cochard, M.; Ceruso, M.; Sapi, J.; Rance, G.A.; Khlobystov, A.N.; Fontana, A.; Roitberg, A.; Supuran, C.T.; McKenna, R. Structure-activity relationships of benzenesulfonamide-based inhibitors towards carbonic anhydrase isoform specificity (2017), ChemBioChem, 18, 213-222 .
Organisms: Homo sapiens
Protein: CA12 (O43570), CA1 (P00915), CA2 (P00918), CA9 (Q16790)
Natural substrates and products: H2CO3 <=> CO2 + H2O
Metals and ions: Zn2+ (required, metalloenzyme)
Inhibitors (-): 4-(2-methylphenyl)benzene-1-sulfonamide; 4-(3-formylphenyl)benzene-1-sulfonamide; 4-(3-quinolinyl)benzene-1-sulfonamide; 4-phenylbenzene-1-sulfonamide; acetazolamide; structure-activity relationships of benzenesulfonamide-based inhibitors towards carbonic anhydrase isoform specificity, inhibition of different human isozymes, in silico modeling of inhibitors in CA I, oveview; structure-activity relationships of benzenesulfonamide-based inhibitors towards carbonic anhydrase isoform specificity, inhibition of different human isozymes, overview; structure-activity relationships of benzenesulfonamide-based inhibitors towards carbonic anhydrase isoform specificity, inhibition of different human isozymes, overview; structure-activity relationships of benzenesulfonamide-based inhibitors towards carbonic anhydrase isoform specificity, inhibition of different human isozymes, overview
Ki: 0.0000002 mM for 4-phenylbenzene-1-sulfonamide (pH and temperature not specified in the publication); 0.0000002 mM for 4-(3-quinolinyl)benzene-1-sulfonamide (pH and temperature not specified in the publication); 0.0000006 mM for 4-(3-formylphenyl)benzene-1-sulfonamide (pH and temperature not specified in the publication); 0.0000008 mM for 4-phenylbenzene-1-sulfonamide (pH and temperature not specified in the publication); 0.0000012 mM for 4-(2-methylphenyl)benzene-1-sulfonamide (pH and temperature not specified in the publication); 0.000002 mM for 4-(3-formylphenyl)benzene-1-sulfonamide (pH and temperature not specified in the publication); 0.0000025 mM for 4-(3-quinolinyl)benzene-1-sulfonamide (pH and temperature not specified in the publication); 0.0000057 mM for acetazolamide (pH and temperature not specified in the publication); 0.000012 mM for acetazolamide (pH and temperature not specified in the publication); 0.00002 mM for 4-(2-methylphenyl)benzene-1-sulfonamide (pH and temperature not specified in the publication); 0.000025 mM for acetazolamide (pH and temperature not specified in the publication); 0.000035 mM for 4-(3-quinolinyl)benzene-1-sulfonamide (pH and temperature not specified in the publication); 0.000042 mM for 4-phenylbenzene-1-sulfonamide (pH and temperature not specified in the publication); 0.000047 mM for 4-(2-methylphenyl)benzene-1-sulfonamide (pH and temperature not specified in the publication); 0.000093 mM for 4-phenylbenzene-1-sulfonamide (pH and temperature not specified in the publication); 0.000099 mM for 4-(3-formylphenyl)benzene-1-sulfonamide (pH and temperature not specified in the publication); 0.00025 mM for acetazolamide (pH and temperature not specified in the publication); 0.00076 mM for 4-(3-quinolinyl)benzene-1-sulfonamide (pH and temperature not specified in the publication); 0.0012 mM for 4-(3-formylphenyl)benzene-1-sulfonamide (pH and temperature not specified in the publication); 0.0035 mM for 4-(2-methylphenyl)benzene-1-sulfonamide (pH and temperature not specified in the publication)
Localisation: cytosol; extracellular (extracellular membrane-bound); membrane (extracellular membrane-bound)
Variants: A65S/N67Q/E69T/I91L/F131V/K170E/L204A (site-directed mutagenesis, active site mutant); construction of a chimeric enzyme, the mimic is a chimeric protein of CA II containing seven active-site-residue mutations to resemble CA IX, allowing for ease of protein expression and crystallization. The active-site mutations, A65S, N67Q, E69T, I91L, F131V, K170E, L204A, result in approximately 90% sequence homology between the mimic and wild-type CA IX active sites, such that drugs bound to the CA IXb mimic are representative of the interactions that occur with the wild type enzyme
Crystal structure: purified isozyme CA II (chimeric CA IX mimic) mutant in complex with inhibitors 4-phenylbenzene-1-sulfonamide, 4-(2-methylphenyl)benzene-1-sulfonamide, 4-(3-formylphenyl)benzene-1-sulfonamide, and 4-(3-quinolinyl)benzene-1-sulfonamide, sitting drop vapor diffusion method, mixing of 300-500 nl of 20 mg/mL of CA II and 41 mg/ml of the CA IX mimic solution with crystallization solution containing 1.6 M sodium citrate, 50 mM Tris-HCl, pH 7.8, in a ratio of 3:5 or 1:1, 25°C, 1 week, X-ray diffraction structure determination and analysis at 1.55-1.69 A resolution (PDB IDS 5SZ0, 5SZ1, 5SZ2, and 5SZ3), molecular replacement using the enzyme structure PBD ID 3KS3 without zinc and solvent as search model; purified isozyme CA IX in complex with inhibitors 4-phenylbenzene-1-sulfonamide, 4-(2-methylphenyl)benzene-1-sulfonamide, 4-(3-formylphenyl)benzene-1-sulfonamide, and 4-(3-quinolinyl)benzene-1-sulfonamide, X-ray diffraction structure determination and analysis at 1.15-1.78 A resolution (PDB IDS 5SZ4, 5SZ5, 5SZ6, and 5SZ7), molecular replacement using the enzyme structure PBD ID 3KS3 without zinc and solvent as search model
Cloning: isozyme CA II, recombinant expression of wild-type isozyme CA II and chimeric CA IX mimic mutant isozyme in Escherichia coli strain BL21(DE3); isozyme CA IX, recombinant expression of wild-type isozyme in Escherichia coli strain BL21(DE3)
Purification: isozyme CA II, recombinant wild-type isozyme CA II and chimeric CA IX mimic mutant isozyme from Escherichia coli strain BL21(DE3) by p-aminomethylbenzenesulfonamide affinity chromatography; isozyme CA IX, recombinant wild-type isozyme from Escherichia coli strain BL21(DE3) by p-aminomethylbenzenesulfonamide affinity chromatography
Names used: CA I; CA II; CA IX; CA XII

Esbaugh, A.J.; Secor, S.M.; Grosell, M. Characterization of carbonic anhydrase XIII in the erythrocytes of the Burmese python, Python molurus bivittatus (2015), Comp. Biochem. Physiol. B, 187, 71-77 .
Organisms: Python bivittatus
Natural substrates and products: H2CO3 <=> CO2 + H2O
Substrates and products: assay using the delta pH method at 4°C
Metals and ions: Zn2+ (required, metalloenzyme)
Inhibitors (-): azetazolamide; CNO-; Cu2+
Ki: 0.00000064 mM for azetazolamide (pH not specified in the publication, 4°C, assay using the delta pH method); 0.0004 mM for Cu2+ (pH not specified in the publication, 4°C, assay using the delta pH method); 0.0024 mM for CNO- (pH not specified in the publication, 4°C, assay using the delta pH method); 0.0309 mM for Cu2+ (pH not specified in the publication, 4°C, assay using the delta pH method)
KM: 21.5 mM for H2CO3 (pH not specified in the publication, 4°C, assay using the delta pH method)
kcat: 13000 s-1 for H2CO3 (pH not specified in the publication, 4°C, assay using the delta pH method)
Function: physiological function (carbonic anhydrase (CA) is a ubiquitously expressed metalloenzyme that catalyses the hydration and dehydration reactions of carbon dioxide and bicarbonate, respectively. This basic reaction has innumerable physiological and biochemical associations and consequently CA isoforms are found in virtually all living organisms)
Expression: down-regulated (feeding stress is used to upregulate CO2 excretion pathways: significant upregulation of isozyme CA II is observed, while isozyme CA XIII is strongly downregulated)
Localisation: cytoplasm
Source tissue: erythrocyte (about 90% of the CA activity in erythrocytes is due to the high activity CA II-like isoform, 10% are due to a low activity CA XIII isozyme); erythrocyte (erythrocyte isoform CA XIII. About 90% of the CA activity in erythrocytes is due to a high activity CA II-like isoform, 10% are due to the low activity CA XIII isozyme)
Cloning: cloning of isozyme CA XIII, phylogenetic analysis, quantitative real-time PCR expression analysis
Names used: alpha-carbonic anhydrase; carbonic anhydrase II; carbonic anhydrase XIII

Faridi, S.; Satyanarayana, T. Novel alkalistable alpha-carbonic anhydrase from the polyextremophilic bacterium Bacillus halodurans characteristics and applicability in flue gas CO2 sequestration (2016), Environ. Sci. Pollut. Res. Int., 23, 15236-15249 .
Organisms: Halalkalibacterium halodurans, Halalkalibacterium halodurans TSLV1 / MTCC 10961
Protein: A0A0N9WRG3 [Halalkalibacterium halodurans, Halalkalibacterium halodurans TSLV1 / MTCC 10961]
Natural substrates and products: H2CO3 <=> CO2 + H2O [Halalkalibacterium halodurans, Halalkalibacterium halodurans TSLV1 / MTCC 10961]
Substrates and products: the enzyme effectively sequesters CO2 into calcite form of CaCO3 [Halalkalibacterium halodurans, Halalkalibacterium halodurans TSLV1 / MTCC 10961]
Metals and ions: rBhCA activity is unaffected by Na+ and Cl- up to 1.0 M or by Pb2+ at 1 mM. rBhCA is able to tolerate high concentration of NO32- and SO32- up to 1 M without losing activity [Halalkalibacterium halodurans]; Sn2+ (stimulates at 5 mM) [Halalkalibacterium halodurans]; SO42- (the recombinant enzyme displays the unique property of stimulation in presence of SO42-) [Halalkalibacterium halodurans]
Inhibitors (-): Co2+ (inhibitits by 80-100% at 5 mM) [Halalkalibacterium halodurans]; Cu2+ (inhibitits by 80-100% at 5 mM) [Halalkalibacterium halodurans]; Fe2+ (inhibitits by 80-100% at 5 mM) [Halalkalibacterium halodurans]; Hg2+ (inhibitits by 80-100% at 5 mM) [Halalkalibacterium halodurans]; Ni2+ (inhibitits by 80-100% at 5 mM) [Halalkalibacterium halodurans]
Function: physiological function (the carbonic anhydrase catalyzed hydration of CO2 is fundamental to many vital physiological functions in living organisms such as pH homeostasis, ion transport, carbon concentrating mechanism (plants and many microorganisms), and in biosynthesis of physiologically important metabolites) [Halalkalibacterium halodurans]
Post-translational modification: glycoprotein (the recombinant enzyme BhCA expressed in Pichia pastoris strain GS115 is a glycosylated protein. rBhCA possesses two potential N-glycosylation sites and many O-glycosylation sites. Enzyme deglycosylation by endoglycosylase H) [Halalkalibacterium halodurans]
Variants: the recombinant enzyme expressed from Pichia pastoris has a higher thermostability, a higher molecular weight and is glycosylated, as compared the unglycosylated recombinant enzyme expressed from Escherichia coli, overview [Halalkalibacterium halodurans]
Subunits: homodimer (2 * 39500, recombinant glycosylated enzyme, SDS-PAGE, 2 * 37500, recombinant deglycosylated enzyme, SDS-PAGE) [Halalkalibacterium halodurans]
Molecular weight: 79500 Da (about, recombinant enzyme, gel filtration and native PAGE) [Halalkalibacterium halodurans]
pH optimum: 8.3 (assay at, initial pH value, the value drops to pH 7.3 during the reaction) [Halalkalibacterium halodurans]
pH range: 6-11 (activity range) [Halalkalibacterium halodurans]
Temperature optimum: 4 °C (assay at) [Halalkalibacterium halodurans]
pH stability: 1-2 (purified recombinant enzyme, stable for 2 h, complete loss of activity after 12 h) [Halalkalibacterium halodurans]; 6-11 (purified recombinant enzyme, 100% activity remaining after 48 h) [Halalkalibacterium halodurans]
Thermal stability: the thermal unfolding of recombinant BhCA is studied by using circular dichroism [Halalkalibacterium halodurans]; 40 °C (purified recombinant enzyme, stable at) [Halalkalibacterium halodurans]; 50-80 °C (the T1/2 values at 50°C, 60°C, 70°C, and 80 °C are 72, 32, 7.0, and 2.0 min) [Halalkalibacterium halodurans]; 75 °C (purified recombinant enzyme, Tm value) [Halalkalibacterium halodurans]
Cloning: BhCA, recombinant constitutive extracellular expression of the enzyme in Pichia pastoris strain GS115 under methanol inducible (AOX1) as well as constitutive (GAP) promoters, the recombinant enzyme is secreted. The double transformant of the strain GS115 harboring BhCA under both AOX1 and GAP promoters possessed two copies of the gene [Halalkalibacterium halodurans]
Purification: recombinant extracellular enzyme from Pichia pastoris strain GS115 culture supernatant by ultrafiltration, acetone precipitation, and pAMBS affinity chromatography [Halalkalibacterium halodurans]
Names used: alkalistable alpha-carbonic anhydrase [Halalkalibacterium halodurans]; alpha-carbonic anhydrase [Halalkalibacterium halodurans]; BhCA [Halalkalibacterium halodurans]

Kucuk, M.; Gulcin, I. Purification and characterization of the carbonic anhydrase enzyme from Black Sea trout (Salmo trutta Labrax Coruhensis) kidney and inhibition effects of some metal ions on enzyme activity (2016), Environ. Toxicol. Pharmacol., 44, 134-139 .
Organisms: Salmo trutta Labrax Coruhensis
Natural substrates and products: H2CO3 <=> CO2 + H2O
Substrates and products: enzyme assay with 4-nitrophenyl acetate as substrate
Metals and ions: Zn2+ (a zinc-containing metalloenzyme)
Inhibitors (-): Ag+; Co2+; Cu2+; Fe2+; Pb2+
Ki: 0.185 mM for Pb2+ (pH 9.0, 40°C); 0.703 mM for Fe2+ (pH 9.0, 40°C); 1.679 mM for Co2+ (pH 9.0, 40°C); 18.55 mM for Ag+ (pH 9.0, 40°C); 48.81 mM for Cu2+ (pH 9.0, 40°C)
IC50: 0.13 mM for Pb2+ (pH 9.0, 40°C, uncompetitve inhibition); 0.78 mM for Fe2+ (pH 9.0, 40°C, competitve inhibition); 2.07 mM for Co2+ (pH 9.0, 40°C, competitve inhibition); 19.2 mM for Ag+ (pH 9.0, 40°C, uncompetitve inhibition); 76.7 mM for Cu2+ (pH 9.0, 40°C, competitve inhibition)
KM: Lineweaver-Burk kinetic plots; 0.434 mM for H2CO3 (pH 9.0, 40°C)
kcat: 688 s-1 for H2CO3 (pH 9.0, 40°C)
kcat/KM: 1585 mM-1 s-1 for H2CO3 (pH 9.0, 40°C)
Specific activity: the purified enzyme from kidney has a specific activity of 603.77 EU/mg
Function: evolution (carbonic anhydrase is a member of zinc-containing metalloenzyme family)
Source tissue: kidney
Subunits: x * 29710, SDS-PAGE
pH optimum: 9
pH range: 8.5-10 (narrow pH range, profile overview)
Temperature optimum: 40 °C
pH stability: 8.5 (stable at)
Purification: native enzyme 349fold by L-tyrosine-sulfanilamide affinity chromatography

Chiaramonte, N.; Bua, S.; Ferraroni, M.; Nocentini, A.; Bonardi, A.; Bartolucci, G.; Durante, M.; Lucarini, L.; Chiapponi, D.; Dei, S.; Manetti, D.; Teodori, E.; Gratteri, P.; Masini, E.; Supuran, C.T.; Romanelli, M.N. 2-Benzylpiperazine a new scaffold for potent human carbonic anhydrase inhibitors. Synthesis, enzyme inhibition, enantioselectivity, computational and crystallographic studies and in vivo activity for a new class of intraocular pressure lowering agents (2018), Eur. J. Med. Chem., 151, 363-375 .
Organisms: Homo sapiens
Protein: CA1 (P00915), CA2 (P00918), CA4 (P22748), CA9 (Q16790)
Natural substrates and products: H2CO3 <=> CO2 + H2O
Substrates and products: pH-based enzyme activity detection
Inhibitors (-): (R)- 4-(2-benzyl-4-methylpiperazine-1-carbonyl)benzene-1-sulfonamide; (R)- 4-(4-benzoyl-2-benzylpiperazine-1-carbonyl)benzene-1-sulfonamide; (R)-1-[4-(benzenesulfonyl)-2-benzylpiperazin-1-yl]ethan-1-one; (R)-17(R)-4-[2-benzyl-4-(4-sulfamoylbenzoyl)piperazine-1-carbonyl]benzene-1-sulfonamide; (R)-4-(2,4-dibenzylpiperazine-1-carbonyl)benzenesulfonamide; (R)-4-(2-benzyl-4-methanesulfonylpiperazine-1-carbonyl)benzene-1-sulfonamide; (R)-4-(2-benzyl-4-methylpiperazine-1-carbonyl)benzene-1-sulfonamide; (R)-4-(3,4-dibenzylpiperazine-1-carbonyl)benzene-1-sulfonamide; (R)-4-(3-benzyl-4-methanesulfonylpiperazine-1-carbonyl)benzene-1-sulfonamide; (R)-4-(3-benzyl-4-methylpiperazine-1-carbonyl)benzene-1-sulfonamide; (R)-4-(3-benzylpiperazine-1-carbonyl)benzene-1-sulfonamide; (R)-4-(4-acetyl-3-benzylpiperazine-1-carbonyl)benzene-1-sulfonamide; (R)-4-(4-benzoyl-2-benzylpiperazine-1-carbonyl)benzene-1-sulfonamide; (R)-4-(4-benzoyl-3-benzylpiperazine-1-carbonyl)benzene-1-sulfonamide; (R)-4-[2-benzyl-4-(2-phenylacetyl)piperazine-1-carbonyl]benzene-1-sulfonamide; (R)-4-[3-benzyl-4-(2-phenylacetyl)piperazine-1-carbonyl]benzene-1-sulfonamide; (R)-4-[4-(benzenesulfonyl)-2-benzylpiperazine-1-carbonyl]benzene-1-sulfonamide; (R)-4-[4-(benzenesulfonyl)-3-benzylpiperazine-1-carbonyl]benzene-1-sulfonamide; (S)- 4-(2-benzyl-4-methylpiperazine-1-carbonyl)benzene-1-sulfonamide; (S)- 4-(4-benzoyl-2-benzylpiperazine-1-carbonyl)benzene-1-sulfonamide; (S)-1-[4-(benzenesulfonyl)-2-benzylpiperazin-1-yl]ethan-1-one; (S)-4-(2,4-dibenzylpiperazine-1-carbonyl)benzenesulfonamide; (S)-4-(2-benzyl-4-methanesulfonylpiperazine-1-carbonyl)benzene-1-sulfonamide; (S)-4-(2-benzyl-4-methylpiperazine-1-carbonyl)benzene-1-sulfonamide; (S)-4-(3,4-dibenzylpiperazine-1-carbonyl)benzene-1-sulfonamide; (S)-4-(3-benzyl-4-methanesulfonylpiperazine-1-carbonyl)benzene-1-sulfonamide; (S)-4-(3-benzyl-4-methylpiperazine-1-carbonyl)benzene-1-sulfonamide; (S)-4-(3-benzylpiperazine-1-carbonyl)benzene-1-sulfonamide; (S)-4-(4-acetyl-3-benzylpiperazine-1-carbonyl)benzene-1-sulfonamide; (S)-4-(4-benzoyl-2-benzylpiperazine-1-carbonyl)benzene-1-sulfonamide; (S)-4-(4-benzoyl-3-benzylpiperazine-1-carbonyl)benzene-1-sulfonamide; (S)-4-[2-benzyl-4-(2-phenylacetyl)piperazine-1-carbonyl]benzene-1-sulfonamide; (S)-4-[2-benzyl-4-(4-sulfamoylbenzoyl)piperazine-1-carbonyl]benzene-1-sulfonamide; (S)-4-[3-benzyl-4-(2-phenylacetyl)piperazine-1-carbonyl]benzene-1-sulfonamide; (S)-4-[4-(benzenesulfonyl)-2-benzylpiperazine-1-carbonyl]benzene-1-sulfonamide; (S)-4-[4-(benzenesulfonyl)-3-benzylpiperazine-1-carbonyl]benzene-1-sulfonamide; 4-[(2R)-2-benzylpiperazine-1-carbonyl]benzene-1-sulfonamide; 4-[(2S)-2-benzylpiperazine-1-carbonyl]benzene-1-sulfonamide; acetazolamide (AAZ, a sulfonamide inhibitor; AAZ, a sulfonamide inhibitor; AAZ, a sulfonamide inhibitor); 2-benzylpiperazine is a scaffold for potent human carbonic anhydrase inhibitors, compounds synthesis, enzyme inhibition, and enantioselectivity, overview; 2-benzylpiperazine is a scaffold for potent human carbonic anhydrase inhibitors, compounds synthesis, enzyme inhibition, and enantioselectivity, overview; 2-benzylpiperazine is a scaffold for potent human carbonic anhydrase inhibitors, compounds synthesis, enzyme inhibition, and enantioselectivity, overview; 2-benzylpiperazine is a scaffold for potent human carbonic anhydrase inhibitors, compounds synthesis, enzyme inhibition, and enantioselectivity, overview
Ki: 0.0000017 mM for (R)-4-(3-benzyl-4-methylpiperazine-1-carbonyl)benzene-1-sulfonamide (inhibition of isozyme hCA IV, pH 9.0, 40°C); 0.000002 mM for (S)-4-[2-benzyl-4-(4-sulfamoylbenzoyl)piperazine-1-carbonyl]benzene-1-sulfonamide (inhibition of isozyme hCA II, pH 9.0, 40°C); 0.000002 mM for (R)-4-(2-benzyl-4-methanesulfonylpiperazine-1-carbonyl)benzene-1-sulfonamide (inhibition of isozyme hCA IV, pH 9.0, 40°C); 0.0000023 mM for (R)-4-(3,4-dibenzylpiperazine-1-carbonyl)benzene-1-sulfonamide (inhibition of isozyme hCA IV, pH 9.0, 40°C); 0.0000023 mM for (R)-4-[2-benzyl-4-(2-phenylacetyl)piperazine-1-carbonyl]benzene-1-sulfonamide (inhibition of isozyme hCA IV, pH 9.0, 40°C); 0.0000026 mM for (R)-4-[3-benzyl-4-(2-phenylacetyl)piperazine-1-carbonyl]benzene-1-sulfonamide (inhibition of isozyme hCA IV, pH 9.0, 40°C); 0.0000029 mM for (R)-1-[4-(benzenesulfonyl)-2-benzylpiperazin-1-yl]ethan-1-one (inhibition of isozyme hCA IV, pH 9.0, 40°C); 0.0000029 mM for (R)-4-[2-benzyl-4-(2-phenylacetyl)piperazine-1-carbonyl]benzene-1-sulfonamide (inhibition of isozyme, pH 9.0, 40°C); 0.0000033 mM for (R)-4-(4-acetyl-3-benzylpiperazine-1-carbonyl)benzene-1-sulfonamide (inhibition of isozyme hCA IV, pH 9.0, 40°C); 0.0000036 mM for (R)-4-[4-(benzenesulfonyl)-2-benzylpiperazine-1-carbonyl]benzene-1-sulfonamide (inhibition of isozyme hCA I, pH 9.0, 40°C); 0.0000036 mM for (R)- 4-(2-benzyl-4-methylpiperazine-1-carbonyl)benzene-1-sulfonamide (inhibition of isozyme hCA IV, pH 9.0, 40°C); 0.0000036 mM for (R)-4-[4-(benzenesulfonyl)-2-benzylpiperazine-1-carbonyl]benzene-1-sulfonamide (inhibition of isozyme hCA IV, pH 9.0, 40°C); 0.0000039 mM for (R)-4-(3-benzyl-4-methylpiperazine-1-carbonyl)benzene-1-sulfonamide (inhibition of isozyme hCA I, pH 9.0, 40°C); 0.000004 mM for (R)-4-(4-benzoyl-3-benzylpiperazine-1-carbonyl)benzene-1-sulfonamide (inhibition of isozyme hCA IV, pH 9.0, 40°C); 0.0000046 mM for (R)-4-(3-benzylpiperazine-1-carbonyl)benzene-1-sulfonamide (inhibition of isozyme hCA IV, pH 9.0, 40°C); 0.0000048 mM for (R)-4-[2-benzyl-4-(2-phenylacetyl)piperazine-1-carbonyl]benzene-1-sulfonamide (inhibition of isozyme hCA II, pH 9.0, 40°C); 0.0000051 mM for (R)-17(R)-4-[2-benzyl-4-(4-sulfamoylbenzoyl)piperazine-1-carbonyl]benzene-1-sulfonamide (inhibition of isozyme hCA IV, pH 9.0, 40°C); 0.0000054 mM for (R)-4-(3-benzyl-4-methylpiperazine-1-carbonyl)benzene-1-sulfonamide (inhibition of isozyme hCA II, pH 9.0, 40°C); 0.0000054 mM for (S)-4-[2-benzyl-4-(2-phenylacetyl)piperazine-1-carbonyl]benzene-1-sulfonamide (inhibition of isozyme hCA IV, pH 9.0, 40°C); 0.0000056 mM for 4-[(2R)-2-benzylpiperazine-1-carbonyl]benzene-1-sulfonamide (inhibition of isozyme hCA IV, pH 9.0, 40°C); 0.000006 mM for (S)-4-(3-benzyl-4-methanesulfonylpiperazine-1-carbonyl)benzene-1-sulfonamide (inhibition of isozyme hCA II, pH 9.0, 40°C); 0.000006 mM for (S)-1-[4-(benzenesulfonyl)-2-benzylpiperazin-1-yl]ethan-1-one (inhibition of isozyme hCA IV, pH 9.0, 40°C); 0.0000061 mM for (S)-4-[2-benzyl-4-(4-sulfamoylbenzoyl)piperazine-1-carbonyl]benzene-1-sulfonamide (inhibition of isozyme hCA I, pH 9.0, 40°C); 0.0000062 mM for (R)-4-[4-(benzenesulfonyl)-3-benzylpiperazine-1-carbonyl]benzene-1-sulfonamide (inhibition of isozyme hCA II, pH 9.0, 40°C); 0.0000066 mM for (R)-4-[3-benzyl-4-(2-phenylacetyl)piperazine-1-carbonyl]benzene-1-sulfonamide (inhibition of isozyme hCA I, pH 9.0, 40°C); 0.0000068 mM for (S)-4-[2-benzyl-4-(2-phenylacetyl)piperazine-1-carbonyl]benzene-1-sulfonamide (inhibition of isozyme hCA II, pH 9.0, 40°C); 0.000007 mM for (R)-4-[3-benzyl-4-(2-phenylacetyl)piperazine-1-carbonyl]benzene-1-sulfonamide (inhibition of isozyme hCA II, pH 9.0, 40°C); 0.0000075 mM for (R)-4-(2-benzyl-4-methanesulfonylpiperazine-1-carbonyl)benzene-1-sulfonamide (inhibition of isozyme hCA II, pH 9.0, 40°C); 0.0000076 mM for (R)- 4-(2-benzyl-4-methylpiperazine-1-carbonyl)benzene-1-sulfonamide (inhibition of isozyme hCA II, pH 9.0, 40°C); 0.0000076 mM for (R)-4-[4-(benzenesulfonyl)-2-benzylpiperazine-1-carbonyl]benzene-1-sulfonamide (inhibition of isozyme hCA II, pH 9.0, 40°C)
Ki: 0.0000076 mM for (S)-4-(4-acetyl-3-benzylpiperazine-1-carbonyl)benzene-1-sulfonamide (inhibition of isozyme hCA II, pH 9.0, 40°C); 0.0000077 mM for (S)-1-[4-(benzenesulfonyl)-2-benzylpiperazin-1-yl]ethan-1-one (inhibition of isozyme hCA II, pH 9.0, 40°C); 0.0000078 mM for (S)- 4-(4-benzoyl-2-benzylpiperazine-1-carbonyl)benzene-1-sulfonamide (inhibition of isozyme hCA IV, pH 9.0, 40°C); 0.0000078 mM for (S)-4-[4-(benzenesulfonyl)-2-benzylpiperazine-1-carbonyl]benzene-1-sulfonamide (inhibition of isozyme hCA IV, pH 9.0, 40°C); 0.0000079 mM for (S)-4-(3-benzyl-4-methanesulfonylpiperazine-1-carbonyl)benzene-1-sulfonamide (inhibition of isozyme hCA I, pH 9.0, 40°C); 0.0000079 mM for (R)-17(R)-4-[2-benzyl-4-(4-sulfamoylbenzoyl)piperazine-1-carbonyl]benzene-1-sulfonamide (inhibition of isozyme hCA II, pH 9.0, 40°C); 0.0000081 mM for 4-[(2R)-2-benzylpiperazine-1-carbonyl]benzene-1-sulfonamide (inhibition of isozyme hCA II, pH 9.0, 40°C); 0.0000083 mM for (S)-4-(3,4-dibenzylpiperazine-1-carbonyl)benzene-1-sulfonamide (inhibition of isozyme hCA II, pH 9.0, 40°C); 0.0000087 mM for (R)-4-[4-(benzenesulfonyl)-3-benzylpiperazine-1-carbonyl]benzene-1-sulfonamide (inhibition of isozyme hCA IV, pH 9.0, 40°C); 0.0000087 mM for 4-[(2R)-2-benzylpiperazine-1-carbonyl]benzene-1-sulfonamide (inhibition of isozyme, pH 9.0, 40°C); 0.0000088 mM for (S)-4-(4-acetyl-3-benzylpiperazine-1-carbonyl)benzene-1-sulfonamide (inhibition of isozyme hCA I, pH 9.0, 40°C); 0.0000096 mM for (S)-1-[4-(benzenesulfonyl)-2-benzylpiperazin-1-yl]ethan-1-one (inhibition of isozyme, pH 9.0, 40°C); 0.000015 mM for (S)-4-(4-benzoyl-3-benzylpiperazine-1-carbonyl)benzene-1-sulfonamide (inhibition of isozyme hCA II, pH 9.0, 40°C); 0.0000154 mM for (R)-4-(3-benzylpiperazine-1-carbonyl)benzene-1-sulfonamide (inhibition of isozyme hCA II, pH 9.0, 40°C); 0.000019 mM for (R)-4-(3-benzyl-4-methanesulfonylpiperazine-1-carbonyl)benzene-1-sulfonamide (inhibition of isozyme hCA IV, pH 9.0, 40°C); 0.0000218 mM for (R)-1-[4-(benzenesulfonyl)-2-benzylpiperazin-1-yl]ethan-1-one (inhibition of isozyme, pH 9.0, 40°C); 0.0000221 mM for (S)-4-(3,4-dibenzylpiperazine-1-carbonyl)benzene-1-sulfonamide (inhibition of isozyme hCA I, pH 9.0, 40°C); 0.0000279 mM for (S)-4-(2,4-dibenzylpiperazine-1-carbonyl)benzenesulfonamide (inhibition of isozyme hCA IX, pH 9.0, 40°C); 0.000029 mM for (R)-4-(2-benzyl-4-methanesulfonylpiperazine-1-carbonyl)benzene-1-sulfonamide (inhibition of isozyme, pH 9.0, 40°C); 0.0000293 mM for (S)-4-(3-benzylpiperazine-1-carbonyl)benzene-1-sulfonamide (inhibition of isozyme hCA IV, pH 9.0, 40°C); 0.0000295 mM for (S)-4-[2-benzyl-4-(2-phenylacetyl)piperazine-1-carbonyl]benzene-1-sulfonamide (inhibition of isozyme, pH 9.0, 40°C); 0.0000306 mM for (R)-4-(3-benzyl-4-methanesulfonylpiperazine-1-carbonyl)benzene-1-sulfonamide (inhibition of isozyme hCA I, pH 9.0, 40°C); 0.0000307 mM for (S)-4-(4-benzoyl-3-benzylpiperazine-1-carbonyl)benzene-1-sulfonamide (inhibition of isozyme hCA I, pH 9.0, 40°C); 0.0000316 mM for (S)-4-(2-benzyl-4-methanesulfonylpiperazine-1-carbonyl)benzene-1-sulfonamide (inhibition of isozyme hCA IX, pH 9.0, 40°C); 0.000032 mM for (R)-4-(4-acetyl-3-benzylpiperazine-1-carbonyl)benzene-1-sulfonamide (inhibition of isozyme hCA II, pH 9.0, 40°C); 0.0000323 mM for (R)-4-(3-benzyl-4-methanesulfonylpiperazine-1-carbonyl)benzene-1-sulfonamide (inhibition of isozyme hCA II, pH 9.0, 40°C); 0.0000334 mM for (R)- 4-(4-benzoyl-2-benzylpiperazine-1-carbonyl)benzene-1-sulfonamide (inhibition of isozyme hCA II, pH 9.0, 40°C); 0.0000377 mM for (R)-4-(2-benzyl-4-methylpiperazine-1-carbonyl)benzene-1-sulfonamide (inhibition of isozyme, pH 9.0, 40°C); 0.0000389 mM for (R)-1-[4-(benzenesulfonyl)-2-benzylpiperazin-1-yl]ethan-1-one (inhibition of isozyme hCA II, pH 9.0, 40°C); 0.0000443 mM for (R)-4-(4-benzoyl-2-benzylpiperazine-1-carbonyl)benzene-1-sulfonamide (inhibition of isozyme, pH 9.0, 40°C); 0.000046 mM for (S)-4-(2,4-dibenzylpiperazine-1-carbonyl)benzenesulfonamide (inhibition of isozyme hCA II, pH 9.0, 40°C)
Ki: 0.0000494 mM for (R)-4-(3-benzylpiperazine-1-carbonyl)benzene-1-sulfonamide (inhibition of isozyme hCA I, pH 9.0, 40°C); 0.0000516 mM for (R)-4-[4-(benzenesulfonyl)-3-benzylpiperazine-1-carbonyl]benzene-1-sulfonamide (inhibition of isozyme hCA I, pH 9.0, 40°C); 0.0000525 mM for (R)-4-(4-benzoyl-3-benzylpiperazine-1-carbonyl)benzene-1-sulfonamide (inhibition of isozyme hCA II, pH 9.0, 40°C); 0.0000539 mM for (R)-4-(4-benzoyl-3-benzylpiperazine-1-carbonyl)benzene-1-sulfonamide (inhibition of isozyme hCA I, pH 9.0, 40°C); 0.0000556 mM for (R)-4-(4-acetyl-3-benzylpiperazine-1-carbonyl)benzene-1-sulfonamide (inhibition of isozyme hCA I, pH 9.0, 40°C); 0.0000572 mM for (R)-17(R)-4-[2-benzyl-4-(4-sulfamoylbenzoyl)piperazine-1-carbonyl]benzene-1-sulfonamide (inhibition of isozyme hCA I, pH 9.0, 40°C); 0.0000593 mM for (S)-4-[4-(benzenesulfonyl)-2-benzylpiperazine-1-carbonyl]benzene-1-sulfonamide (inhibition of isozyme hCA II, pH 9.0, 40°C); 0.0000607 mM for (S)-4-(3-benzylpiperazine-1-carbonyl)benzene-1-sulfonamide (inhibition of isozyme hCA I, pH 9.0, 40°C); 0.0000607 mM for (R)-4-(3,4-dibenzylpiperazine-1-carbonyl)benzene-1-sulfonamide (inhibition of isozyme hCA II, pH 9.0, 40°C); 0.0000613 mM for (S)- 4-(4-benzoyl-2-benzylpiperazine-1-carbonyl)benzene-1-sulfonamide (inhibition of isozyme hCA II, pH 9.0, 40°C); 0.0000622 mM for (S)-4-[4-(benzenesulfonyl)-3-benzylpiperazine-1-carbonyl]benzene-1-sulfonamide (inhibition of isozyme hCA IV, pH 9.0, 40°C); 0.0000668 mM for (S)-4-(4-acetyl-3-benzylpiperazine-1-carbonyl)benzene-1-sulfonamide (inhibition of isozyme hCA IV, pH 9.0, 40°C); 0.0000669 mM for (R)-4-(2,4-dibenzylpiperazine-1-carbonyl)benzenesulfonamide (inhibition of isozyme hCA IV, pH 9.0, 40°C); 0.000068 mM for (S)-4-(4-benzoyl-3-benzylpiperazine-1-carbonyl)benzene-1-sulfonamide (inhibition of isozyme hCA IV, pH 9.0, 40°C); 0.0000725 mM for (S)-4-(2-benzyl-4-methanesulfonylpiperazine-1-carbonyl)benzene-1-sulfonamide (inhibition of isozyme hCA IV, pH 9.0, 40°C); 0.0000733 mM for (S)-4-(3,4-dibenzylpiperazine-1-carbonyl)benzene-1-sulfonamide (inhibition of isozyme hCA IV, pH 9.0, 40°C); 0.0000744 mM for (S)-4-(3-benzyl-4-methanesulfonylpiperazine-1-carbonyl)benzene-1-sulfonamide (inhibition of isozyme hCA IX, pH 9.0, 40°C); 0.0000754 mM for 4-[(2S)-2-benzylpiperazine-1-carbonyl]benzene-1-sulfonamide (inhibition of isozyme hCA IV, pH 9.0, 40°C); 0.0000793 mM for (S)-4-(2,4-dibenzylpiperazine-1-carbonyl)benzenesulfonamide (inhibition of isozyme hCA IV, pH 9.0, 40°C); 0.0000797 mM for (S)-4-(3-benzyl-4-methanesulfonylpiperazine-1-carbonyl)benzene-1-sulfonamide (inhibition of isozyme hCA IV, pH 9.0, 40°C); 0.0000828 mM for (S)-4-(4-benzoyl-2-benzylpiperazine-1-carbonyl)benzene-1-sulfonamide (inhibition of isozyme, pH 9.0, 40°C); 0.000083 mM for (S)-4-[4-(benzenesulfonyl)-2-benzylpiperazine-1-carbonyl]benzene-1-sulfonamide (inhibition of isozyme hCA IX, pH 9.0, 40°C); 0.0000834 mM for (S)-4-(3-benzylpiperazine-1-carbonyl)benzene-1-sulfonamide (inhibition of isozyme hCA II, pH 9.0, 40°C); 0.0000837 mM for (S)-4-(4-acetyl-3-benzylpiperazine-1-carbonyl)benzene-1-sulfonamide (inhibition of isozyme hCA IX, pH 9.0, 40°C); 0.0000889 mM for (S)-4-(2,4-dibenzylpiperazine-1-carbonyl)benzenesulfonamide (inhibition of isozyme, pH 9.0, 40°C); 0.0000927 mM for (S)-4-[3-benzyl-4-(2-phenylacetyl)piperazine-1-carbonyl]benzene-1-sulfonamide (inhibition of isozyme hCA II, pH 9.0, 40°C); 0.000093 mM for 4-[(2S)-2-benzylpiperazine-1-carbonyl]benzene-1-sulfonamide (inhibition of isozyme hCA IX, pH 9.0, 40°C); 0.0000951 mM for (S)-4-[4-(benzenesulfonyl)-3-benzylpiperazine-1-carbonyl]benzene-1-sulfonamide (inhibition of isozyme hCA II, pH 9.0, 40°C); 0.000104 mM for (S)-4-[2-benzyl-4-(4-sulfamoylbenzoyl)piperazine-1-carbonyl]benzene-1-sulfonamide (inhibition of isozyme hCA IX, pH 9.0, 40°C); 0.0001334 mM for (R)- 4-(4-benzoyl-2-benzylpiperazine-1-carbonyl)benzene-1-sulfonamide (inhibition of isozyme hCA IV, pH 9.0, 40°C); 0.000139 mM for (S)-4-[2-benzyl-4-(4-sulfamoylbenzoyl)piperazine-1-carbonyl]benzene-1-sulfonamide (inhibition of isozyme hCA IV, pH 9.0, 40°C)